Organism: Escherichia coli (strain 55989 / EAEC)

Sub-pathway: D-fructose 6-phosphate from N-acetylneuraminate
Step 1 of 5: N-acetylneuraminate lyase, gene nanA (EC55989_3638), UniProt B7LHT3, EC 4.1.3.3
  aceneuramate = aldehydo-N-acetyl-D-mannosamine + pyruvate [RHEA:23296]
  Location: Cytoplasm
  Function: Catalyzes the reversible aldol cleavage of N-acetylneuraminic acid (sialic acid; Neu5Ac) to form pyruvate and N-acetylmannosamine (ManNAc) via a Schiff base intermediate.
  Evidence for the pathway: by sequence model
Step 2 of 5: N-acetylmannosamine kinase, gene nanK (EC55989_3635), UniProt B7LHT0, EC 2.7.1.60
  an N-acyl-D-mannosamine + ATP = an N-acyl-D-mannosamine 6-phosphate + ADP + H(+) [RHEA:23832]
  Evidence for the pathway: by sequence model
Step 5 of 5: Glucosamine-6-phosphate deaminase, gene nagB (EC55989_0664), UniProt B7L9L4, EC 3.5.99.6
  alpha-D-glucosamine 6-phosphate + H2O = beta-D-fructose 6-phosphate + NH4(+) [RHEA:12172]
  Regulation: Allosterically activated by N-acetylglucosamine 6-phosphate (GlcNAc6P).
  Function: Catalyzes the reversible isomerization-deamination of glucosamine 6-phosphate (GlcN6P) to form fructose 6-phosphate (Fru6P) and ammonium ion.
  Evidence for the pathway: by sequence model

Pathway: N-acetylneuraminate degradation (amino-sugar metabolism) in Escherichia coli (strain 55989 / EAEC).
